Rgl3 (MGI:MGI:1918996)
Organism: Mus musculus
Type: Gene Ontology causal activity model

Annotated activities:
- Rgl3 has guanyl-nucleotide exchange factor activity [direct assay: PMID 10869344]
- Rgl3 acts causally upstream of or within small GTPase-mediated signal transduction [author statement supported by traceable reference: PMID 10869344]
- Rgl3 has protein binding; input Hras [physical interaction: PMID 10869344]
- Rgl3 has protein binding; input Rit1 [physical interaction: PMID 10869344]
- Rgl3 has small GTPase binding [direct assay: PMID 10869344]